# sortase A
KEGG ortholog K07284
Symbol: srtA
EC: 3.4.22.70

## Functional classification
  KEGG Orthology (KO) > Brite Hierarchies > Protein families: metabolism > Peptidases and inhibitors
  KEGG Orthology (KO) > Brite Hierarchies > Protein families: metabolism > Peptidoglycan biosynthesis and degradation proteins
  Enzymes > 3. Hydrolases > 3.4  Acting on peptide bonds (peptidases) > 3.4.22  Cysteine endopeptidases > 3.4.22.70  sortase A
  Peptidases and inhibitors > Cysteine peptidases > Family C60
  Peptidoglycan biosynthesis and degradation proteins > Peptidoglycan biosynthesis and degradation > Sortase

## Genes in model organisms
  Bacillus subtilis subsp. subtilis 168: yhcS, ywpE

## Cross-references
  COG: COG3764

## References
  Mazmanian SK et al. Staphylococcus aureus sortase, an enzyme that anchors surface proteins to the cell wall. Science 285:760-3 (1999) PMID:10427003
